Protein: GLI2 (GLI family zinc finger 2)
Species: Homo sapiens
Database: PhosphoSitePlus regulatory sites
Protein type: C2H2-type zinc finger protein; Oncoprotein; Transcription factor
UniProt: P10070

Modified sites with a known effect (3):
- S149 phosphorylation: ISAARGLsPADVAQE | function: molecular association, regulation; acetylation; intracellular localization | process: carcinogenesis, induced; cell motility, induced; transcription, induced | protein binding: SNIP1 (disrupted) | other binding: RNA (disrupted) | note: CCL21 treatment, nuclear translocation | PMID 25416949
- K757 acetylation: TPHTRNTkLPPLPGS | function: protein degradation; ubiquitination; activity, inhibited | process: transcription, inhibited | PMID 23762415; 31576013
- T1546 phosphorylation: QNSSRLTtPRNSLTL | function: protein stabilization | process: carcinogenesis, induced; cell growth, induced; transcription, induced | note: inhibits ubiquitination | PMID 34267186
